Organism: Streptomyces coelicolor A3(2)
Source: Abasy Atlas (part 1 of 2)

Activated targets (730):
- SCO1526: weak evidence
- SCO4320: weak evidence
- SCO4357: weak evidence
- SCO4358: weak evidence
- SCO4359: weak evidence
- SCO5400: weak evidence
- SCO1412: weak evidence
- SCO1413: weak evidence
- SCO1410: weak evidence
- SCO1147: weak evidence
- SCO1416: weak evidence
- SCO1143: weak evidence
- SCO1418: weak evidence
- SCO5535: weak evidence
- SCO2817: weak evidence
- SCO2815: weak evidence
- SCO3814: weak evidence
- SCO3363: weak evidence
- SCO2818: weak evidence
- SCO3560: weak evidence
- SCO3562: weak evidence
- SCO2380: weak evidence
- SCO3499: weak evidence
- SCO2142: weak evidence
- nuoI1 (SCO4570): weak evidence
- SCO6284, decarboxylase: weak evidence
- SCO6091: weak evidence
- SCO6265, gamma-butyrolactone binding protein: weak evidence
- SCO6267: weak evidence
- SCO7641: weak evidence
- SCO6055: weak evidence
- SCO6268: weak evidence
- SCO7647: weak evidence
- SCO7801: weak evidence
- SCO0601: weak evidence
- SCO7451: weak evidence
- SCO3227, aminotransferase: weak evidence
- SCO6469: weak evidence
- SCO7737: weak evidence
- SCO0426: weak evidence
- SCO7458: weak evidence
- SCO1411: weak evidence
- SCO1415: weak evidence
- SCO2238: weak evidence
- SCO4926: weak evidence
- gmhA (SCO6186), phosphoheptose isomerase: weak evidence
- SCO0131: weak evidence
- SCO4109: weak evidence
- SCO4108: weak evidence
- SCO1550: weak evidence
- gcvT (SCO5472): weak evidence
- SCO5742: weak evidence
- SCO5741: weak evidence
- ftsY (SCO5580): weak evidence
- SCO2770: weak evidence
- SCO5415: weak evidence
- SCO5413: weak evidence
- SCO2778: weak evidence
- SCO1172: weak evidence
- SCO1174: weak evidence
- SCO1178: weak evidence
- whiD (SCO4767): weak evidence
- SCO0955: weak evidence
- SCO5521: weak evidence
- rpmG3 (SCO0570): weak evidence
- smc (SCO5577): weak evidence
- SCO2551: weak evidence
- gvpA2 (SCO0650): weak evidence
- gvpA1 (SCO6500): weak evidence
- glgE2 (SCO7335): weak evidence
- SCO2395: weak evidence
- SCO2390: weak evidence
- SCO3603: weak evidence
- SCO3609: weak evidence
- SCO3365: weak evidence
- SCO7388: weak evidence
- SCO6709: weak evidence
- SCO6706: weak evidence
- SCO6380: weak evidence
- SCO6676: weak evidence
- SCO7810: weak evidence
- SCO7654: weak evidence
- SCO7655: weak evidence
- SCO6498: weak evidence
- SCO6496: weak evidence
- SCO6495: weak evidence
- SCO6491: weak evidence
- SCO6490: weak evidence
- SCO0387: weak evidence
- SCO0386: weak evidence
- SCO7038: weak evidence
- SCO4280: weak evidence
- SCO4285: weak evidence
- SCO4286: weak evidence
- SCO4289: weak evidence
- SCO0417: weak evidence
- SCO0416: weak evidence
- SCO1948: weak evidence
- SCO1940: weak evidence
- SCO0897: weak evidence
- SCO5885: weak evidence
- SCO5884: weak evidence
- SCO5887: weak evidence
- SCO5886: weak evidence
- SCO5880: weak evidence
- SCO5883: weak evidence
- SCO5734: weak evidence
- SCO5399: weak evidence
- SCO5393: weak evidence
- SCO5466: weak evidence
- SCO4425, sigma-like protein: strong evidence
- SCO0293: weak evidence
- SCO1822: weak evidence
- SCO3540: weak evidence
- SCO5269: weak evidence
- SCO5064: weak evidence
- SCO2016: weak evidence
- SCO6486: weak evidence
- SCO1612: weak evidence
- SCO1613: weak evidence
- SCO2121: weak evidence
- SCO0853: weak evidence
- SCO7057: weak evidence
- gpmA (SCO4209): weak evidence
- glnA (SCO2198), glutamine synthetase I: weak evidence
- SCO6068: weak evidence
- SCO6069: weak evidence
- SCO6393: weak evidence
- SCO3053: weak evidence
- hup2 (SCO5556): weak evidence
- SCO7285: weak evidence
- SCO7287: weak evidence
- SCO7536: weak evidence
- SCO7534: weak evidence
- SCO6807: weak evidence
- SCO0629: weak evidence
- speE1 (SCO2455): weak evidence
- SCO0626: weak evidence
- SCO0624: weak evidence
- SCO7623: weak evidence
- SCO6488: weak evidence
- SCO6481: weak evidence
- SCO5670: weak evidence
- SCO6934: weak evidence
- rnz (SCO2547): weak evidence
- SCO6936: weak evidence
- SCO6937: weak evidence
- pfkA1 (SCO2119): weak evidence
- SCO4252: weak evidence
- SCO0577: weak evidence
- nuoC (SCO4564): weak evidence
- SCO0402: weak evidence
- SCO0400: weak evidence
- SCO4125: weak evidence
- SCO1974: weak evidence
- SCO4257: weak evidence
- SCO4255: weak evidence
- SCO4253: weak evidence
- SCO4251: weak evidence
- SCO4259: weak evidence
- SCO0653: weak evidence
- SCO5891: weak evidence
- SCO5896: strong evidence
- SCO0651: weak evidence
- SCO5726: weak evidence
- ppc (SCO3127): weak evidence
- SCO2717: weak evidence
- SCO1113: weak evidence
- SCO5270: weak evidence
- SCO3534: weak evidence
- SCO5076, integral membrane protein: weak evidence
- SCO5071, hydroxylacyl-CoA dehydrogenase: weak evidence
- sucC1 (SCO4808): weak evidence
- SCO2004: weak evidence
- SCO2486: weak evidence
- SCO2487: weak evidence
- SCO2488: weak evidence
- SCO2489: weak evidence
- truB (SCO5709): weak evidence
- SCO5389: weak evidence
- SCO3284: weak evidence
- SCO1626: weak evidence
- SCO1629: weak evidence
- SCO2135: weak evidence
- SCO2136: weak evidence
- SCO3842: weak evidence
- tri1 (SCO2549): weak evidence
- SCO3194: weak evidence
- SCO6014: weak evidence
- SCO6019: weak evidence
- SCO6018: weak evidence
- SCO2228: weak evidence
- SCO2229, maltose permease: weak evidence
- SCO6724: weak evidence
- SCO6656: weak evidence
- SCO7525: weak evidence
- SCO6349: weak evidence
- SCO7631: weak evidence
- SCO7635: weak evidence
- SCO7637: weak evidence
- SCO5658: weak evidence
- SCO4134: weak evidence
- SCO4244: weak evidence
- SCO4245: weak evidence
- SCO4242: weak evidence
- SCO6416: weak evidence
- SCO4248: weak evidence
- SCO0186, phytoene dehydrogenase (phytoene desaturase) (secreted protein): weak evidence
- SCO6413: weak evidence
- SCO1366: weak evidence
- SCO4393: weak evidence
- SCO4391: weak evidence
- SCO4399: weak evidence
- SCO5715: weak evidence
- SCO5717: weak evidence
- SCO5710: weak evidence
- SCO2726: weak evidence
- SCO1298: weak evidence
- SCO1293: weak evidence
- SCO2929: weak evidence
- SCO3524: weak evidence
- purU (SCO4403): weak evidence
- SCO2583: weak evidence
- SCO2850: weak evidence
- SCO5282: weak evidence
- tilS (SCO3406): weak evidence
- SCO4389: weak evidence
- SCO5446: weak evidence
- SCO3290: weak evidence
- SCO1638: weak evidence
- SCO1630: weak evidence
- bioA (SCO1245): weak evidence
- uvrB (SCO1966): weak evidence
- SCO2211: weak evidence
- SCO2210, glutamine synthetase: strong evidence
- SCO6003: weak evidence
- SCO6004: weak evidence
- prsH (SCO5244), anti-sigma factor: weak evidence
- SCO1341: weak evidence
- SCO6220: weak evidence
- SCO6224: weak evidence
- SCO6225: weak evidence
- SCO6644: weak evidence
- SCO6133: weak evidence
- SCO6359: weak evidence
- cobB (SCO1852): weak evidence
- SCO7608: weak evidence
- SCO7357: weak evidence
- SCO7606: weak evidence
- SCO7353: weak evidence
- SCO4899: weak evidence
- SCO4097: weak evidence
- SCO7776: weak evidence
- SCO7773: weak evidence
- serC (SCO4366): weak evidence
- SCO5878: weak evidence
- SCO5879: weak evidence
- SCO2738: weak evidence
- SCO0993: weak evidence
- SCO2936: weak evidence
- SCO2026, glutamate synthase large subunit: weak evidence
- SCO2024: weak evidence
- SCO2842: weak evidence
- SCO2843: weak evidence
- SCO2844: weak evidence
- SCO2028: weak evidence
- SCO5451: weak evidence
- SCO5458: weak evidence
- SCO3869: weak evidence
- SCO3868: weak evidence
- SCO2591: weak evidence
- SCO3863: weak evidence
- asnO (SCO3236): weak evidence
- cyc1 (SCO5222): weak evidence
- cyc2 (SCO6073): weak evidence
- SCO3080: weak evidence
- SCO3245: weak evidence
- SCO3244: weak evidence
- SCO3247, acyl CoA oxidase: weak evidence
- SCO3249, acyl carrier protein: weak evidence
- SCO3248, 3-oxoacyl-[acyl carrier protein] synthase II: weak evidence
- SCO4925: weak evidence
- SCO6691: weak evidence
- SCO6693: weak evidence
- SCO4290: weak evidence
- SCO6696: weak evidence
- SCO7187: weak evidence
- SCO6741: weak evidence
- SCO6746: weak evidence
- SCO7346: weak evidence
- comB (SCO7611): weak evidence
- SCO6219: weak evidence
- SCO7341: weak evidence
- SCO5131: weak evidence
- SCO0692: weak evidence
- SCO0691: weak evidence
- SCO0697: weak evidence
- SCO6964: weak evidence
- SCO7509: weak evidence
- SCO1906: weak evidence
- SCO1908: weak evidence
- SCO1347: weak evidence
- SCO4265: weak evidence
- SCO4263: weak evidence
- SCO0522: weak evidence
- SCO5840: weak evidence
- SCO1836: weak evidence
- SCO1126: weak evidence
- SCO1127: weak evidence
- SCO1128: weak evidence
- SCO5592: weak evidence
- SCO7340: weak evidence
- SCO3508: weak evidence
- SCO2471: weak evidence
- SCO2473: weak evidence
- SCO2475: weak evidence
- SCO2474: weak evidence
- SCO2478: weak evidence
- SCO3656: weak evidence
- gvpJ2 (SCO0655): weak evidence
- gvpJ1 (SCO6505): weak evidence
- SCO2277: weak evidence
- SCO6024: weak evidence
- SCO3099: weak evidence
- SCO6112: weak evidence
- SCO6374: weak evidence
- SCO6372: weak evidence
- SCO6685, two-component system response regulator: weak evidence
- SCO6203: weak evidence
- SCO6206: weak evidence
- SCO7158: weak evidence
- SCO0683: weak evidence
- SCO0685: weak evidence
- SCO7573: weak evidence
- SCO7572: weak evidence
- SCO7574: weak evidence
- SCO1176: weak evidence
- SCO4982: weak evidence
- SCO0352: weak evidence
- SCO7792: weak evidence
- SCO4219: weak evidence
- SCO4218: weak evidence
- SCO0228: weak evidence
- SCO4213: weak evidence
- SCO0224: weak evidence
- SCO0225: weak evidence
- SCO4215: weak evidence
- SCO4853: weak evidence
- SCO0536: weak evidence
- SCO4677: weak evidence
- SCO4672: weak evidence
- SCO0954: weak evidence
- SCO5584, nitrogen regulatory protein P-II: weak evidence
- SCO5588: weak evidence
- SCO1793: weak evidence
- SCO1792: weak evidence
- SCO5528: weak evidence
- SCO3405: weak evidence
- SCO3408: weak evidence
- SCO5320, whiE protein I: weak evidence
- SCO5321, polyketide hydroxylase: weak evidence
- SCO1467: weak evidence
- SCO2865: weak evidence
- cyp158a2 (SCO1207): weak evidence
- SCO3790: weak evidence
- SCO3796: weak evidence
- SCO5317, polyketide beta-ketoacyl synthase beta: weak evidence
- SCO6566: weak evidence
- SCO6562: weak evidence
- SCO6163: weak evidence
- SCO6162: weak evidence
- SCO3229, 4-hydroxyphenylpyruvic acid dioxygenase: weak evidence
- SCO2310: weak evidence
- SCO3222: weak evidence
- SCO3221: weak evidence
- SCO3220: weak evidence
- SCO2318: weak evidence
- SCO2319: weak evidence
- fabH3 (SCO5888): weak evidence
- trpD1 (SCO2147): weak evidence
- SCO6305: weak evidence
- SCO6417: weak evidence
- SCO6414: weak evidence
- SCO6412: weak evidence
- SCO7415: weak evidence
- SCO7412: weak evidence
- SCO6418: weak evidence
- SCO6780: weak evidence
- SCO6788: weak evidence
- SCO4993: weak evidence
- SCO0323: weak evidence
- SCO0320: weak evidence
- SCO1329: weak evidence
- SCO1814: weak evidence
- SCO1815: weak evidence
- SCO5827: weak evidence
- SCO1819: weak evidence
- SCO4843: weak evidence
- SCO5138: weak evidence
- SCO4332: weak evidence
- SCO1492: weak evidence
- SCO5133: weak evidence
- SCO4681: weak evidence
- SCO4682: weak evidence
- SCO0287: weak evidence
- SCO4972: weak evidence
- SCO2674: weak evidence
- SCO2671: weak evidence
- trpC2 (SCO3211), indoleglycerol phosphate synthase: weak evidence
- SCO5485: weak evidence
- SCO5484: weak evidence
- SCO5315, polyketide cyclase: weak evidence
- SCO5319, whiE protein II: weak evidence
- SCO5318, polyketide beta-ketoacyl synthase alpha: weak evidence
- SCO1474: weak evidence
- recO (SCO2510): weak evidence
- SCO2782, pyridoxal-dependent decarboxylase: weak evidence
- recX (SCO5770): weak evidence
- SCO2899: weak evidence
- SCO2892: weak evidence
- SCO2523: weak evidence
- SCO3309: weak evidence
- SCO2521: weak evidence
- SCO2322: weak evidence
- SCO2325: weak evidence
- SCO3230, CDA peptide synthetase I: weak evidence
- SCO2328: weak evidence
- SCO3233, hydrolase: weak evidence
- SCO6315: weak evidence
- SCO7317: weak evidence
- SCO7428: weak evidence
- SCO6407: weak evidence
- SCO7043: weak evidence
- SCO7041: weak evidence
- SCO4055: weak evidence
- SCO0330: weak evidence
- SCO2321: weak evidence
- SCO1318: weak evidence
- SCO2320: weak evidence
- SCO1311: weak evidence
- SCO5836: weak evidence
- SCO5839: weak evidence
- SCO3231, CDA peptide synthetase II: weak evidence
- SCO4947: weak evidence
- SCO4237: weak evidence
- SCO4239: weak evidence
- SCO4238: weak evidence
- SCO4949: weak evidence
- SCO5545: weak evidence
- SCO5495: weak evidence
- SCO5491: weak evidence
- SCO5120: weak evidence
- SCO5121: weak evidence
- SCO5128: weak evidence
- SCO1684: weak evidence
- SCO2889: weak evidence
- SCO7381: weak evidence
- SCO2880: weak evidence
- SCO2881: weak evidence
- SCO3330: weak evidence
- SCO3207: weak evidence
- SCO2337: weak evidence
- SCO2334: weak evidence
- SCO6381: weak evidence
- SCO5669: weak evidence
- SCO4246: weak evidence
- SCO4247: weak evidence
- SCO6324: weak evidence
- SCO6326: weak evidence
- SCO7239: weak evidence
- SCO7235: weak evidence
- SCO7237: weak evidence
- SCO7230: weak evidence
- SCO7050: weak evidence
- SCO7058: weak evidence
- SCO0305: weak evidence
- nuoH (SCO4569): weak evidence
- SCO0652: weak evidence
- proA (SCO2585): weak evidence
- ecrE2 (SCO6422): weak evidence
- SCO1876: weak evidence
- SCO4822: weak evidence
- SCO5795: weak evidence
- SCO5790: weak evidence
- fbiC (SCO4429): weak evidence
- SCO5799: weak evidence
- SCO5798: weak evidence
- SCO4955: weak evidence
- SCO0277: weak evidence
- SCO4950: weak evidence
- SCO4224: weak evidence
- SCO4225: weak evidence
- SCO0278: weak evidence
- bioB (SCO1244): weak evidence
- bioD (SCO1246): weak evidence
- SCO5579: weak evidence
- SCO0871: weak evidence
- SCO2435: weak evidence
- SCO2437: weak evidence
- SCO2439: weak evidence
- SCO5716: weak evidence
- SCO1454: weak evidence
- SCO1452: weak evidence
- SCO5207: weak evidence
- SCO2641: weak evidence
- SCO6083: weak evidence
- actII-2 (SCO5083), actinorhodin transporter: weak evidence
- SCO3210, 2-dehydro-3-deoxyheptonate aldolase: weak evidence
- SCO3740: weak evidence
- SCO3217, transcriptional regulator: weak evidence
- SCO3215, hypothetical protein: weak evidence
- SCO3218: weak evidence
- pyrD (SCO1482): weak evidence
- pyrC (SCO1486): weak evidence
- SCO6156: weak evidence
- SCO6155: weak evidence
- glpF (SCO1659), glycerol uptake facilitator protein: weak evidence
- SCO3691: weak evidence
- SCO5676: weak evidence
- SCO7338: weak evidence
- SCO3108: weak evidence
- SCO3106: weak evidence
- SCO7334: weak evidence
- ftsH2 (SCO3404): weak evidence
- katA (SCO6204): weak evidence
- SCO6421: weak evidence
- SCO7207: weak evidence
- SCO7065: weak evidence
- SCO7068: weak evidence
- SCO7596: weak evidence
- SCO0649: weak evidence
- SCO0640: weak evidence
- hppA (SCO3547): weak evidence
- SCO0314: weak evidence
- SCO0315: weak evidence
- SCO0465: weak evidence
- SCO4819: weak evidence
- SCO5814: weak evidence
- SCO4033: weak evidence
- SCO4034, RNA polymerase sigma factor: weak evidence
- SCO3150: weak evidence
- SCO1206: weak evidence
- SCO5784: weak evidence
- SCO5785: weak evidence
- SCO5789: weak evidence
- redD (SCO5877), transcriptional regulator RedD: weak evidence
- SCO4969: weak evidence
- SCO7037: weak evidence
- SCO5566: weak evidence
- SCO4763: weak evidence
- SCO5144: weak evidence
- tam (SCO3132): weak evidence
- SCO0910: weak evidence
- SCO1427: weak evidence
- SCO0919: weak evidence
- SCO3351: weak evidence
- SCO3350: weak evidence
- SCO5219: weak evidence
- SCO1739: weak evidence
- SCO1426: weak evidence
- SCO3775: weak evidence
- ruvB (SCO1518): weak evidence
- SCO2358: weak evidence
- SCO6182, dehydratase: weak evidence
- SCO6185, transferase: weak evidence
- SCO6638: weak evidence
- SCO6637: weak evidence
- SCO6188, transferase: weak evidence
- SCO7328: weak evidence
- SCO3175: weak evidence
- SCO6523: weak evidence
- SCO6524: weak evidence
- SCO6459: weak evidence
- SCO7696: weak evidence
- SCO7699: weak evidence
- SCO6456: weak evidence
- SCO3001: weak evidence
- SCO0141: weak evidence
- SCO7582: weak evidence
- SCO0678: weak evidence
- SCO7453: weak evidence
- SCO7454: weak evidence
- SCO0671: weak evidence
- SCO0670: weak evidence
- SCO7109: weak evidence
- SCO0583: weak evidence
- SCO0587: weak evidence
- SCO0585: weak evidence
- SCO0584: weak evidence
- SCO5218: weak evidence
- SCO0588: weak evidence
- SCO4027: weak evidence
- cya (SCO4928): weak evidence
- xylA (SCO1169): weak evidence
- dnaG (SCO2468): weak evidence
- SCO0297: weak evidence
- SCO4975: weak evidence
- SCO0291: weak evidence
- SCO4971: weak evidence
- SCO4571: weak evidence
- SCO2982: weak evidence
- SCO1187: weak evidence
- SCO5175: weak evidence
- SCO5174: weak evidence
- SCO5177: weak evidence
- SCO5176: weak evidence
- SCO2187: weak evidence
- SCO2182: weak evidence
- SCO2745: weak evidence
- rpmJ2 (SCO0569): weak evidence
- SCO3583: weak evidence
- SCO5223: weak evidence
- SCO2560: weak evidence
- SCO3905: weak evidence
- SCO3766: weak evidence
- nuoK2 (SCO4572): weak evidence
- SCO6196, acyl-CoA synthetase: weak evidence
- SCO6626: weak evidence
- SCO6195, acetyl-coenzyme A synthetase: weak evidence
- aroB (SCO1494): weak evidence
- SCO3169: weak evidence
- SCO3675: weak evidence
- dpsA (SCO0596), DNA-binding protein: weak evidence
- SCO6538: weak evidence
- SCO5461: weak evidence
- SCO6441: weak evidence
- ramS (SCO6682), hypothetical protein: weak evidence
- SCO7263: weak evidence
- SCO7261: weak evidence
- SCO7265: weak evidence
- rpe (SCO1464): weak evidence
- SCO0666, catalase: weak evidence
- SCO0665: weak evidence
- SCO5481: weak evidence
- glyA3 (SCO5364): weak evidence
- SCO7468: weak evidence
- SCO6990: weak evidence
- SCO7465: weak evidence
- SCO7464: weak evidence
- SCO7463: weak evidence
- SCO7717: weak evidence
- SCO7710: weak evidence
- SCO4163: weak evidence
- SCO7482: weak evidence
- Sc-Ku (SCO5309): weak evidence
- SCO0591: weak evidence
- SCO0595: weak evidence
- SCO0064: weak evidence
- SCO0065: weak evidence
- SCO4908: weak evidence
- SCO4904: weak evidence
- SCO2992: weak evidence
- SCO2998: weak evidence
- SCO0847: weak evidence
- SCO5693: weak evidence
- SCO1534: weak evidence
- SCO5697: weak evidence
- SCO3238: weak evidence
- SCO5349: weak evidence
- SCO2195: weak evidence
- SCO5184: weak evidence
- SCO1404: weak evidence
- SCO1401: weak evidence
- SCO1402: weak evidence
- SCO0932: weak evidence
- SCO0933: weak evidence
- SCO7378: weak evidence
- SCO2285: weak evidence
- SCO3800: weak evidence
- SCO5237: weak evidence
- SCO3574: weak evidence
- SCO3573: weak evidence
- SCO3972: weak evidence
- SCO5757: weak evidence
- SCO2373: weak evidence
- SCO1330: weak evidence
- SCO2376: weak evidence
- SCO2171: weak evidence
- SCO3157: weak evidence
- SCO3156: weak evidence
- SCO5756: weak evidence
- SCO3397: weak evidence
- SCO6295: weak evidence
- SCO6292: weak evidence
- SCO6059: weak evidence
- SCO6273, type I polyketide synthase: weak evidence
- SCO6272: weak evidence
- SCO7675: weak evidence
- SCO7673: weak evidence
- cobQ (SCO1848): weak evidence
- SCO7271: weak evidence
- SCO7278, RNA polymerase sigma factor: weak evidence
- SCO7010: weak evidence
- SCO7013: weak evidence
- SCO7014: weak evidence
- SCO6471: weak evidence
- SCO6470: weak evidence
- SCO6473: weak evidence
- SCO6472: weak evidence
- SCO7472: weak evidence
- SCO7473: weak evidence
- SCO7471: weak evidence
- SCO7474: weak evidence
- SCO7475: weak evidence
- SCO7700: weak evidence
- SCO7701: weak evidence
- SCO0121: weak evidence
- SCO0125: weak evidence
- SCO0127: weak evidence
- SCO7494: weak evidence
- SCO7497: weak evidence
- SCO4008: weak evidence
- SCO0053: weak evidence
- hpd (SCO2927), 4-hydroxyphenylpyruvate dioxygenase: weak evidence
- SCO0543: weak evidence
- SCO0542: weak evidence
- SCO1896: weak evidence
- SCO0549: weak evidence
- SCO7238: weak evidence
- SCO4913: weak evidence
- SCO7210: weak evidence
- SCO1533: weak evidence
- SCO7211: weak evidence
- SCO4174: weak evidence
- SCO4911: weak evidence
- SCO4912: weak evidence
- pdxS (SCO1523): weak evidence
- SCO4914: weak evidence
- SCO4916: weak evidence
- SCO4917: weak evidence

Repressed targets (800):
- SCO2967: weak evidence
- SCO2616: weak evidence
- SCO1489, DNA-binding protein: weak evidence
- SCO5403, two-component system response regulator: weak evidence
- SCO1419: weak evidence
- SCO1149: weak evidence
- SCO0948: weak evidence
- cmk (SCO1760): weak evidence
- SCO1090: weak evidence
- SCO3816: weak evidence
- IS470-ORF (SCO3470): weak evidence
- SCO5249: weak evidence
- SCO5248: weak evidence
- SCO3561: weak evidence
- SCO0832: weak evidence
- SCO3709: weak evidence
- SCO3704: weak evidence
- SCO3705: weak evidence
- SCO3706: weak evidence
- SCO2143: weak evidence
- gpsA (SCO5559): weak evidence
- nuoI2 (SCO4603): weak evidence
- SCO3635: weak evidence
- SCO6288: weak evidence
- SCO6289: weak evidence
- SCO6280, regulatory protein: weak evidence
- SCO6286: weak evidence
- SCO6285: weak evidence
- SCO6513: weak evidence
- SCO6510: weak evidence
- SCO6516: weak evidence
- SCO6515: weak evidence
- SCO6264: weak evidence
- SCO6266, ScbA protein: weak evidence
- SCO1572: weak evidence
- SCO6609: weak evidence
- SCO7807: weak evidence
- SCO7805: weak evidence
- argC (SCO1580): strong evidence
- SCO7024: weak evidence
- SCO7020: weak evidence
- SCO7022: weak evidence
- SCO0043: weak evidence
- SCO4612: weak evidence
- SCO4923: weak evidence
- SCO4103: weak evidence
- SCO0139: weak evidence
- SCO1552: weak evidence
- SCO2602: weak evidence
- SCO2971: weak evidence
- SCO1395: weak evidence
- SCO1393: weak evidence
- ftsZ (SCO2082): weak evidence
- SCO2779: weak evidence
- SCO4430: weak evidence
- SCO0958: weak evidence
- whiB (SCO3034), sporulation regulatory protein: strong evidence
- rpmG1 (SCO3428): weak evidence

Regulon: argR regulon
Regulator gene: SCO1576
